Lapparbin biosynthetic gene cluster from Streptomyces sp. LaPpAA-199 (MIBiG BGC0003026)

Organism: Streptomyces sp. LaPpAA-199 (NCBI taxon 1265493)
Biosynthetic class: ribosomal, RiPP (RiPP type Cyptide; precursor peptide SDE08566.1, core GAAGAYPWIP; other crosslink between residues 6 and 8 (Tyr C-6-to-Trp N-1))
Locus: SDE08566.1. Evidence linking the locus to the compound: Heterologous expression [doi:10.1021/jacs.3c07140]
Annotation: completeness complete, quality high, entry retired (validation failed).

Compounds
- Lapparbin: C49H65N11O12, 999.4814 Da; class Macrocyclic; SMILES O=C(O)[C@@H]1CCCN1C([C@@H](NC([C@H](CC2=CN(C3=C(O)C=CC4=C3)C5=CC=CC=C25)NC([C@H]6N(C([C@@H](NC([C@H](C)NC(CNC([C@H](C)NC([C@H](C)NC(CN)=O)=O)=O)=O)=O)C4)=O)CCC6)=O)=O)[C@H](CC)C)=O; bioactivity: anti-Gram-negative at 128.0 µg/mL, anti-Gram-positive at 128.0 µg/mL, antifungal at 128.0 µg/mL; structure evidence: NMR [url:https://doi.org/10.1021/jacs.3c07140]

Annotated genes
- SDE08566.1: precursor

References: doi:10.1021/jacs.3c07140, url:https://doi.org/10.1021/jacs.3c07140